Organism: Homo sapiens
Category: Signaling

Proteins:
Phosphatidylinositol-4,5-bisphosphate 3-kinase catalytic subunit gamma isoform (PIK3CG, P48736); Insulin (INS, P01308)

Compounds and other labels in the diagram:
Insulin

Pathway: mTOR lipogenesis (PW126824)